Levocabastine H1-Antihistamine Immune Response Action Pathway (SMP0175129, PW176816)

Organism: Homo sapiens
Category: Metabolite Pathway / Drug Action

Description
Levocabastine is a selective histamine H1 receptor antagonist indicated for the management of seasonal allergic conjunctivitis symptoms. H1-antihistamines interfere with the agonist action of histamine at the H1 receptor and are administered to attenuate inflammatory process in order to treat conditions such as allergic rhinitis, allergic conjunctivitis, and urticaria. H1-antihistamines act on H1 receptors in T-cells to inhibit the immune response, in blood vessels to constrict dilated blood vessels, and in smooth muscles of lungs and intestines to relax those muscles. H1-antihistamines interfere with the agonist action of histamine at the H1 receptor and are administered to attenuate inflammatory process in order to treat conditions such as allergic rhinitis, allergic conjunctivitis, and urticaria. Reducing the activity of the NF-κB immune response transcription factor through the phospholipase C and the phosphatidylinositol (PIP2) signalling pathways also decreases antigen presentation and the expression of pro-inflammatory cytokines, cell adhesion molecules, and chemotactic factors. Furthermore, lowering calcium ion concentration leads to increased mast cell stability which reduces further histamine release. First-generation antihistamines readily cross the blood-brain barrier and cause sedation and other adverse central nervous system (CNS) effects (e.g. nervousness and insomnia). Second-generation antihistamines are more selective for H1-receptors of the peripheral nervous system (PNS) and do not cross the blood-brain barrier. Consequently, these newer drugs elicit fewer adverse drug reactions.

Proteins
Nuclear factor NF-kappa-B p105 subunit (NFKB1, P19838); Inositol 1,4,5-trisphosphate receptor type 1 (ITPR1, Q14643); Protein kinase C alpha type (PRKCA, P17252); Voltage-dependent P/Q-type calcium channel subunit alpha-1A (CACNA1A, O00555); Voltage-dependent L-type calcium channel subunit beta-1 (CACNB1, Q02641); Voltage-dependent calcium channel subunit alpha-2/delta-2 (CACNA2D2, Q9NY47); Histamine H1 receptor (HRH1, P35367); Phospholipase

Genes in the diagram
PRKCB, GNAQ, PLCB1

Compounds and other labels in the diagram
Antigen; Calcium; diacylglycerol; Histamine; Inhibition; Inositol 1,4,5-trisphosphate; Levocabastine; Phosphatidylinositol 4,5-bisphosphate; Protein

References
PMID 22035879, PMID 7913608, PMID 2174351, PMID 31869110, PMID 29126136, PMID 11118617, PMID 10760467, PMID 9628581, PMID 7945203, PMID 7852357, PMID 7500840, PMID 11176968, PMID 10049321, PMID 8898206, PMID 1385409, PMID 1309651, PMID 7916667, PMID 9880589